Target family: Type I RTKs: ErbB (epidermal growth factor) receptor family
Class: catalytic receptor

Members:
- epidermal growth factor receptor: EGFR (epidermal growth factor receptor)
- erb-b2 receptor tyrosine kinase 2: ERBB2 (erb-b2 receptor tyrosine kinase 2)
- erb-b2 receptor tyrosine kinase 3: ERBB3 (erb-b2 receptor tyrosine kinase 3)
- erb-b2 receptor tyrosine kinase 4: ERBB4 (erb-b2 receptor tyrosine kinase 4)